Caption: Interrelation of ROS and inflammatory cytokines in neurodegeneration. An initial neuronal damage can promote inflammation by activating the canonical NFκB pathway in glia cells via TLR activation resulting in the expression of proinflammatory cytokines and generation of ROS/RNS. Proinflammatory cytokines, in particular TNF, can promote neurodegeneration by further activating NFκB in glia cells, but also by damaging mitochondria in neurons resulting in increased ROS formation or by directly inducing neuronal cell death. ROS can further activate NFκB signaling in glia cells thereby promoting a sustained proinflammatory response. In addition, excess ROS/RNS formation by mitochondrial damage or by activated microglia and astrocytes can exacerbate neurodegeneration by damaging DNA, proteins, and membranes. Moreover, altered neuronal proteins, such as Aβ and α-synuclein, can promote ROS formation, for example, by impairing mitochondrial function. This interrelation of ROS promoting inflammation and TNF promoting ROS production can, when uncontrolled, ultimately result in chronic neurodegeneration.
Paper: Interrelation of Oxidative Stress and Inflammation in Neurodegenerative Disease: Role of TNF. Roman Fischer, et al. Oxid Med Cell Longev. 2015;2015:610813. PMC4365363, F4
Pathway figure: Interrelation of ROS and inflammatory cytokines in neurodegeneration
